# transcription factor STE12
KEGG ortholog K11215
Symbol: STE12

[Pathways]
  MAPK signaling pathway - yeast (map04011)

[Functional classification]
  KEGG Orthology (KO) > Brite Hierarchies > Protein families: genetic information processing > Transcription factors
  Transcription factors > Eukaryotic type > Other transcription factors > Others

[Genes in model organisms]
  Saccharomyces cerevisiae (budding yeast): STE12

[References]
  Dolan JW et al. The yeast STE12 protein binds to the DNA sequence mediating pheromone induction. Proc Natl Acad Sci U S A 86:5703-7 (1989) PMID:2668945
  Wang Y and Dohlman HG. Pheromone-regulated sumoylation of transcription factors that mediate the invasive to mating developmental switch in yeast. J Biol Chem 281:1964-9 (2006) doi:10.1074/jbc.M508985200
